EC 1.5.99.12: cytokinin dehydrogenase (BRENDA) (part 4 of 4)

Yuldashev, R.; Avalbaev, A.; Bezrukova, M.; Vysotskaya, L.; Khripach, V.; Shakirova, F. Cytokinin oxidase is involved in the regulation of cytokinin content by 24-epibrassinolide in wheat seedlings (2012), Plant Physiol. Biochem., 55, 1-6.
Organisms: Triticum aestivum
Protein: Bashkirskaya 24
Substrates and products: isopentenyladenosine + acceptor + H2O -> ? + reduced acceptor; isopentenyladenosine + acceptor + H2O -> Bashkirskaya 24 ? + reduced acceptor
Inhibitors (-): 24-epibrassinolide inhibits both cytokinin oxidase activity and expression. Treatment with 0.4 mM 24-epibrassinolide leads to elevated cytokinin levels in roots and shoots, that are maintained only in the presence of 24-epibrassinolide, while the hormone removal leads to return of cytokinin concentration to the control level initially in the roots and then in the shoots
Function: malfunction inhibition of the enzyme by 24-epibrassinolide leads to activation of production of cytokinins in roots and shoots, of which excessive amounts are transferred into the storage forms; metabolism comparison of the functional spectra of cytokinins and brassinosteroids, overview; physiological function cytokinin oxidase is involved in the regulation of cytokinin content by 24-epibrassinolide in wheat seedlings
Expression: 24-epibrassinolide inhibits both cytokinin oxidase activity and expression. Treatment with 0.4 mM 24-epibrassinolide leads to elevated cytokinin levels in roots and shoots, that are maintained only in the presence of 24-epibrassinolide, while the hormone removal leads to return of cytokinin concentration to the control level initially in the roots and then in the shoots (down-regulated)
Source tissue: root; seedling; shoot
Temperature optimum: 37 assay at
Cloning: semi-quantitative RT-PCR expression analysis
Names used: CKX; cytokinin oxidase/dehydrogenase
pH Optimum: 7.1 assay at

Vysotskaya, L.; Avalbaev, A.; Yuldashev, R.; Shakirova, F.; Veselov, S.; Kudoyarova, G. Regulation of cytokinin oxidase activity as a factor affecting the content of cytokinins (2010), Russ. J. Plant Physiol., 57, 494-500.
Organisms: Triticum turgidum subsp. durum, Triticum turgidum subsp. durum Bezenchukskaya 139
Function: physiological function (the regulation of CKO activity might be one of the important mechanisms determining plant response to treatments via the changes in the cytokinin concentration. The presence of apoplastic (xylem) cytokinins located outside the cells may be important because the receptors of cytokinins initiating activation of CKO gene expression are located in the cell membrane) [Triticum turgidum subsp. durum]
Source tissue: root (after removal of roots, no cytokinin oxidase activity remains after 24 h) [Triticum turgidum subsp. durum]; seedling [Triticum turgidum subsp. durum]
Names used: CKO [Triticum turgidum subsp. durum]

Marques, M.; Freitas, B.; Guedes, T.; Fernandes, R. Cytokinin dehydrogenase activity in primary roots and characterization of primary metabolites from leaves and rootlets of Ricinus communis (2013), Braz. Arch. Biol. Technol., 56, 904-910 .
Organisms: Ricinus communis
Substrates and products: N6-(DELTA2-isopentenyl)adenine + CuCl2 + H2O -> adenine + 3-methyl-2-butenal + CuCl + Cl-
Source tissue: leaf; radicle; root
Purification: ammonium sulfate precipitation
Names used: CKX

Ma, Y.; Zheng, L.; Xie, R.; He, S.; Deng, L. Genome-wide identification and analysis of CKX genes in Poncirus trifoliata (2016), J. Hortic. Sci. Biotechnol., 91, 592-602 .
Organisms: Citrus trifoliata
Natural substrates and products: N6-dimethylallyladenine + acceptor + H2O -> adenine + 3-methylbut-2-enal + reduced acceptor
Cofactors: FAD
Source tissue: leaf; root
Cloning: expressed in Nicotiana tabacum
Names used: CKX1 (isoform); CKX2 (isoform); CKX5 (isoform); CKX7 (isoform)

Pospisilova, H.; Jiskrova, E.; Vojta, P.; Mrizova, K.; Kokas, F.; Cudejkova, M.M.; Bergougnoux, V.; Plihal, O.; Klimesova, J.; Novak, O.; Dzurova, L.; Frebort, I.; Galuszka, P. Transgenic barley overexpressing a cytokinin dehydrogenase gene shows greater tolerance to drought stress (2016), New Biotechnol., 33, 692-705 .
Organisms: Arabidopsis thaliana
Protein: CKX1 (O22213)
Substrates and products: N6-(DELTA2-isopentenyl)adenine + 2,3-dimetoxy-5-methyl-1,4-benzoquinone + H2O -> ?
Function: physiological function (transgenic barley overexpressing the cytokinin dehydrogenase gene CKX1 shows greater tolerance to drought stress)
Cloning: expressed in Hordeum vulgare cultivar Golden Promise
Names used: CKX1; cytokinin dehydrogenase 1

Zalabak, D.; Johnova, P.; Plihal, O.; Senkova, K.; Samajova, O.; Jiskrova, E.; Novak, O.; Jackson, D.; Mohanty, A.; Galuszka, P. Maize cytokinin dehydrogenase isozymes are localized predominantly to the vacuoles (2016), Plant Physiol. Biochem., 104, 114-124 .
Organisms: Zea mays
Protein: CKX10 (B6V8F7), CKX5 (E3T1X0), CKX6 (E3T1X1), CKX8 (E3T1X2), CKX12 (E3T1X3), CKX1 (Q9T0N8) (CKX10 (B6V8F7): isoform CKX10; CKX5 (E3T1X0): isoform CKX5; CKX6 (E3T1X1): isoform CKX6; CKX8 (E3T1X2): isoform CKX8; CKX12 (E3T1X3): isoform CKX12; CKX1 (Q9T0N8): isoform CKX1)
Substrates and products: N6-(DELTA2-isopentenyl)adenine + 2,6-dichlorophenolindophenol + H2O -> ?
Localisation: apoplast (isoform CKX1); cytosol; nucleus; vacuole; vacuole (isoform CKX12); vacuole (isoform CKX2); vacuole (isoform CKX4a); vacuole (isoform CKX5); vacuole (isoform CKX6); vacuole (isoform CKX8)
Cloning: expressed in in Arabidopsis thaliana Ler suspension culture
Names used: CKX1 (isoform); CKX10 (isoform); CKX12 (isoform); CKX2 (isoform); CKX4a (isoform); CKX5 (isoform); CKX6 (isoform); CKX8 (isoform); CKX9 (isoform)

Zalabak, D.; Galuszka, P.; Mrizova, K.; Podle?akova, K.; Gu, R.; Frebortova, J. Biochemical characterization of the maize cytokinin dehydrogenase family and cytokinin profiling in developing maize plantlets in relation to the expression of cytokinin dehydrogenase genes (2014), Plant Physiol. Biochem., 74, 283-293 .
Organisms: Zea mays
Protein: CKX6 (E3T1X1), CKX1 (Q9T0N8)
Substrates and products: N6-(DELTA2-isopentenyl)adenine + 2,6-dichlorophenolindophenol + H2O -> (not stated); N6-(DELTA2-isopentenyl)adenine-9-beta-D-glucoside + 2,6-dichlorophenolindophenol + H2O -> (not stated); N6-(DELTA2-isopentenyl)adenosine-5'-monophosphate + 2,6-dichlorophenolindophenol + H2O -> (not stated)
Function: physiological function isoform CKX1 is a key regulator of active cytokinin levels in developing maize roots
Localisation: vacuole isoform CKX6; vacuole isoform CKX9
Source tissue: seedling
Subunits: x * 55000-60000, SDS-PAGE
Cloning: expressed in Escherichia coli BL21 Star (DE3) cells
Purification: High Q column chromatography
Names used: CKX1 isoform; CKX6 isoform; CKX9 isoform

Frebortova, J.; Greplova, M.; Seidl, M.F.; Heyl, A.; Frebort, I. Biochemical characterization of putative adenylate dimethylallyltransferase and cytokinin dehydrogenase from Nostoc sp. PCC 7120 (2015), PLoS ONE, 10, e0138468 .
Organisms: no activity in Nostoc sp.
Protein: PCC 7120

Mrizova, K.; Jiskrova, E.; Vyroubalova, S.; Novak, O.; Ohnoutkova, L.; Pospisilova, H.; Frebort, I.; Harwood, W.A.; Galuszka, P. Overexpression of cytokinin dehydrogenase genes in barley (Hordeum vulgare cv. Golden Promise) fundamentally affects morphology and fertility (2013), PLoS ONE, 8, e79029 .
Organisms: Hordeum vulgare
Protein: LOC123440162 (I3VIX5) (cultivar Golden Promise)
Substrates and products: N6-isopentenyladenine + 2,3-dimethoxy-5-methyl-1,4-benzoquinone -> ?; N6-isopentenyladenine-9-beta-D-glucoside + 2,3-dimethoxy-5-methyl-1,4-benzoquinone -> ?
Source tissue: aleurone layer; caryopsis; leaf; vasculature
Cloning: expressed in Escherichia coli BL21(DE3) Star cells
Purification: Sepharose 4B column chromatography
Names used: CKX9 (isoform)

Tian, F.; Greplova, M.; Frebort, I.; Dale, N.; Napier, R. A highly selective biosensor with nanomolar sensitivity based on cytokinin dehydrogenase (2014), PLoS ONE, 9, e90877 .
Organisms: Zea mays
Protein: CKX1 (Q9T0N8)
Substrates and products: cis-zeatin + 2,6-dichlorophenolindophenol + H2O -> ?; adenosine, abscisic acid, gibberellic acid, and cis-zeatin riboside are no substrates, nor is the reduced dihydrozeatin. Aromatic cytokinins, kinetin and N6-benzyladenine, and the synthetic substituted urea cytokinin thidiazuron are also inactive, as are most cytokinin glucosides and the monophosphate N6-(DELTA2-isopentenyl)adenosine-5'-monophosphate; N6-(DELTA2-isopentenyl)adenine + 2,6-dichlorophenolindophenol + H2O -> ? (preferred substrate); N6-(DELTA2-isopentenyl)adenosine + 2,6-dichlorophenolindophenol + H2O -> ?; trans-zeatin + 2,6-dichlorophenolindophenol + H2O -> ?; trans-zeatin riboside + 2,6-dichlorophenolindophenol + H2O -> ? (most favorable substrate)
Cofactors: FAD
Cloning: expressed in Pichia pastoris X-33 cells
Purification: octyl Sepharose column chromatography
Names used: CKX1; N6-dimethylallyladenine dehydrogenase

Tsago, Y.; Chen, Z.; Cao, H.; Sunusi, M.; Khan, A.; Shi, C.; Jin, X. Rice gene, OsCKX2-2, regulates inflorescence and grain size by increasing endogenous cytokinin content (2020), Plant Growth Regul., 92, 283-294 .
Organisms: Oryza sativa Japonica Group
Protein: CKX2 (Q4ADV8)
Substrates and products: N6-isopentenyladenine + dichlorophenolindophenol + H2O -> adenine + 3-methylbut-2-enal + reduced dichlorophenolindophenol
Function: physiological function (a CKX2 mutant shows longer panicle with dense branching pattern and higher seed setting rate compared to the wild-type. The grains in the mutant are markedly longer, wider, and heavier compared to the wild-type. A higher number of the spikelet cells with bigger size result in larger grains in the mutant strain. Mutant panicles have a decreased CKX2 expression in and display reduced cytokinin dehydrogenase enzyme activity, leading to remarkably higher endogenous cytokinin content)
Names used: CKX2-2

Czajkowska, B.; Finlay, C.; Jones, G.; Brown, T. Diversity of a cytokinin dehydrogenase gene in wild and cultivated barley (2019), PLoS ONE, 14, e0225899 .
Organisms: Hordeum vulgare
Function: evolution in 228 barley landraces and 216 wild accessions, 14 haplotypes of gene CKX2 have been identified, five of these with ten or more members, coding for four different protein variants. The amino acid substitution specific to haplotype 3 can result in a change in the functional properties of the CKX2 protein. Haplotypes 1-3 have overlapping geographical distributions in the wild population, but the average rainfall amounts at the collection sites for haplotype 3 plants are significantly higher during November to February compared to the equivalent data for plants of haplotypes 1 and 2

Yu, K.; Yu, Y.; Bian, L.; Ni, P.; Ji, X.; Guo, D.; Zhang, G.; Yang, Y. Genome-wide identification of cytokinin oxidases/dehydrogenase (CKXs) in grape and expression during berry set (2021), Sci. Hortic., 280, 109917 .
Organisms: Vitis vinifera
Protein: D7TS26, D7TSA7, VIT_07s0005g06010 (D7U3H6), F6H1K3, F6H3S4, F6HGV7, VIT_13s0158g00320 (F6HHY5), F6HZZ3 (D7TS26: isoform CKX8; D7TSA7: isoform CKX7; VIT_07s0005g06010 (D7U3H6): isoform CKX3; F6H1K3: isoform CKX6; F6H3S4: isoform CKX1; F6HGV7: isoform CKX4; VIT_13s0158g00320 (F6HHY5): isoform CKX5; F6HZZ3: isoform CKX2)
Function: evolution (a total of 8 cytokinin dehydrogenase CKX gene family members are identified from 'Kyoho' grape genome. All CKXs have 3-5 introns. The CKX family members have two highly conserved domains: an oxidase FAD-binding domain and a cytokinin dehydrogenase 1, FAD/cytokinin binding domain)
Expression: highly expressed in inflorescence; up-regulated (expression is upregulated by N-(2-chloro-4-pyridyl)-N'-phenylurea); up-regulated (expression is upregulated in presence of N-(2-chloro-4-pyridyl)-N'-phenylurea)
Subunits: x * 46600, calculated from sequence; x * 57140, calculated from sequence; x * 58150, calculated from sequence; x * 58520, calculated from sequence; x * 58690, calculated from sequence; x * 61920, calculated from sequence; x * 62880, calculated from sequence; x * 70340, calculated from sequence
pI: 5.5 (isoform CKX1, calculated from sequence); 5.7 (calculated from sequence); 6.5 (calculated from sequence); 6.6 (calculated from sequence); 6.7 (calculated from sequence); 8.2 (calculated from sequence); 8.4 (calculated from sequence)
Names used: CKX1; CKX2; CKX3; CKX4; CKX5; CKX6; CKX7; CKX8; VIT_00s0252g00040; VIT_00s2520g00010; VIT_04s0008g01880; VIT_07s0005g05960; VIT_07s0005g06010; VIT_11s0016g02110; VIT_13s0158g00320; VIT_18s0001g13200